# energy-converting hydrogenase B subunit D
KEGG ortholog K14113
Symbol: ehbD
